A drug

[Properties]
Component: Glucose, Sodium chloride, Potassium chloride, Calcium chloride, Magnesium sulfate, Sodium bicarbonate

[Efficacy]
Ocular tissue perfusion and lavage

The drug described above: Glucose and inorganic salt
KEGG drug D04109
Also called: Opeguard MA (TN)

[Classification]
Therapeutic category of drugs in Japan > 1  Agents affecting nervous system and sensory organs > 13  Agents affecting sensory organs > 131  Ophthalmic agents > 1319  Others

[Comment]
Therapeutic category: 1319
Product: D04109<JP>

[Cross-references]
PubChem: 17398027
